Organism: Xenopus laevis
Source: iPTMnet
Note: the organism is that of the substrates

Substrates (phosphorylation sites) (3):
- arpp19.L (cAMP regulated phosphoprotein 19kDa L homeolog): S109 (UniProt); PMID 21164013
- ensa.S (endosulfine alpha S homeolog): S109 (UniProt); PMID 21164013
- plk1.S (polo like kinase 1 S homeolog): T10 (UniProt); T201 (UniProt); PMID 11994303, 10567586

Enzyme: PKA
